L-valine biosynthesis in Bacillus pumilus (strain SAFR-032)

Class: Amino-acid biosynthesis

Sub-pathway: L-valine from pyruvate
Step 2 of 4: Ketol-acid reductoisomerase (NADP(+)), gene ilvC (BPUM_2470), UniProt A8FFW6, EC 1.1.1.86
  (2R)-2,3-dihydroxy-3-methylbutanoate + NADP(+) = (2S)-2-acetolactate + NADPH + H(+) [RHEA:22068]
  (2R,3R)-2,3-dihydroxy-3-methylpentanoate + NADP(+) = (S)-2-ethyl-2-hydroxy-3-oxobutanoate + NADPH + H(+) [RHEA:13493]
  Cofactors: Mg(2+)
  Evidence for the pathway: by sequence model
Step 3 of 4: Dihydroxy-acid dehydratase, gene ilvD (BPUM_1922), UniProt A8FEC5, EC 4.2.1.9
  (2R)-2,3-dihydroxy-3-methylbutanoate => 3-methyl-2-oxobutanoate + H2O [RHEA:24809]
  (2R,3R)-2,3-dihydroxy-3-methylpentanoate => (S)-3-methyl-2-oxopentanoate + H2O [RHEA:27694]
  Cofactors: [2Fe-2S] cluster, Mg(2+)
  Function: Functions in the biosynthesis of branched-chain amino acids. Catalyzes the dehydration of (2R,3R)-2,3-dihydroxy-3-methylpentanoate (2,3-dihydroxy-3-methylvalerate) into 2-oxo-3-methylpentanoate (2-oxo-3-methylvalerate) and of (2R)-2,3-dihydroxy-3-methylbutanoate (2,3-dihydroxyisovalerate) into 2-oxo-3-methylbutanoate (2-oxoisovalerate), the penultimate precursor to L-isoleucine and L-valine, respectively.
  Evidence for the pathway: by sequence model
